# MuxB probable RND efflux transporter (muxB, PA2527); also called yegN

Organism: Pseudomonas aeruginosa PAO1
Location: Cytoplasmic Membrane
General function: transport
Specific function: transporter activity

## Gene Ontology
Component: membrane
Function: transporter activity
Process: transport